Metabolic pathway for pyomelanin production in Pseudoalteromonas
Pyomelanin from Pseudoalteromonas lipolytica reduces biofouling. Zhenshun Zeng, et al. Microb Biotechnol. 2017 Nov;10(6):1718-1731. PMC5658579, Figure 4

Metabolic pathway for pyomelanin production in Pseudoalteromonas. Four genes participating in the l‐tyrosine catabolic pathway were found in the Pseudoalteromonas genome: two of these genes, melA and fahA, are located on chromosome I, and the other two, hmgA and maiA, are located on chromosome II. Inactivation of the hmgA gene could lead to accumulation of the intermediate homogentisic acid, and auto‐oxidization of homogentisic acid would lead to the production of extracellular pyomelanin.
